MNXR121233: reaction in the MetaNetX namespace

Reaction: L-cysteinyl group + H2O2 = an N-terminal 3-sulfeno-L-alanyl-[protein] + H2O
Not balanced or not checked.
Compounds:
- L-cysteinyl group (MNXM105991; chebi:32447), C3H6NOS*, charge 0, SMILES [*]C(=O)[C@@H](N)CS
- H2O2 (MNXM732620; chebi:16240), H2O2, charge 0, SMILES [H]OO[H]
- an N-terminal 3-sulfeno-L-alanyl-[protein] (MNXM164545; metacycM:N-terminal-L-alanine-sulfenate), C3H7NO2S*, charge 1, SMILES [*]C(=O)[C@@H]([NH3+])CSO
- H2O (WATER; mnx:WATER), H2O, charge 0, SMILES [H]O[H]

The same reaction in each source database:
- MetaCyc RXN-17881: an N-terminal L-cysteinyl-[protein] + hydrogen peroxide => an N-terminal 3-sulfeno-L-alanyl-[protein] + H2O
- ModelSEED rxn45099: H2O2 + N-terminal-L-cysteine = H2O + N-terminal-L-alanine-sulfenate
